Carnitine/choline acetyltransferase
Organism: Homo sapiens
Source: UniProt family, family

Members (7):
- CHAT, CPT1A, CPT1B, CPT1C, CPT2, CRAT, CROT